MNXR162639: Transport in via Sodium Symport into Extracellular Space

Reaction: L-selenomethionine (MNXM1676) [side 1] + Na(+) (MNXM27) [side 1] = L-selenomethionine (MNXM1676) [side 2] + Na(+) (MNXM27) [side 2]
Mass and charge balanced. Transport between compartments.
Compounds:
- L-selenomethionine (MNXM1676; chebi:62621), C5H11NO2Se, charge 0, SMILES C[Se]CC[C@H]([NH3+])C(=O)[O-]
- Na(+) (MNXM27; chebi:29101), Na, charge 1, SMILES [Na+]

The same reaction in each source database:
- BiGG SELMETHte (Transport in via Sodium Symport into Extracellular Space): Sodium [cytosol] + Selenomethionine [cytosol] = Sodium [extracellular] + Selenomethionine [extracellular]
- VMH SELMETHte: Sodium [extracellular] + selenomethionine [extracellular] => Sodium [cytosol] + selenomethionine [cytosol]
